gipc1 (ZFIN:ZDB-GENE-060726-1)
GO-CAM causal activity model. Organism: Danio rerio.

Annotated activities:
- gipc1 has MAP kinase activity [mutant phenotype: PMID 20237411]
- gipc1 acts causally upstream of or within not venous blood vessel morphogenesis [mutant phenotype: PMID 16740480]
- gipc1 acts causally upstream of or within angiogenesis [mutant phenotype: PMID 16754745]
- gipc1 acts causally upstream of or within artery morphogenesis [mutant phenotype: PMID 16740480]
- gipc1 acts causally upstream of or within lymphangiogenesis [mutant phenotype: PMID 20631376]